Organism: Rattus norvegicus
Assembly: Homooligomer

Components:
1. App processed chain (Amyloid-beta precursor protein, UniProt P08592-PRO_0000000164)

Evidence: biological system reconstruction evidence based on homology evidence used in manual assertion (ECO:0005610)
References: PMID 23106396, PMID 26719327, PMID 26898943, PMID 18568035, PMID 28197076, PMID 21593310, PMID 22820466, PMID 19242475, PMID 18216187, PMID 15190117, PMID 22179788

Complex: Amyloid-beta protein 40 oligomeric complex
Complex Portal accession: CPX-1182
Also called: pre-fibrillar amyloid-beta oligomer; prefibrillar amyloid-beta oligomer; Type 2 amyloid-beta oligomer; fibrillar amyloid-beta oligomer; Annular protofibril complex; Amyloid-beta fibrils; beta-amyloid protein 40 homooligomer; beta-amyloid protein 40 complex; beta-amyloid-40 complex; beta amyloid protein 40 complex; amyloid-beta-40 complex; amyloid beta protein 40 complex; amyloid-beta protein 40 homooligomer; amyloid-beta-40 homooligomer; amyloid beta protein 40 homooligomer; beta-amyloid-40 heterooligomer; beta amyloid protein 40 homooligomer; Abeta protein 40 complex; Type 1 amyloid-beta oligomer; ADDL complex

Protein complex involved in modulation of signaling and synaptic function in the brain, predominantly in the cerebral cortex and hippocampus. May have a role in depressing synaptic activity thus preventing excitotoxicity. Influences synaptic plasticity through various receptors, including NMDAR, mGluR and alpha7 nicotinic acetylcholine receptors (CPX-233). Mediates dendritic spine loss leading to decreased synapse density, inhibition of long-term potentiation (LTP), enhancement of long-term depression (LTD), excessive calcium influx, mitochondrial impairment, endoplasmic reticulum stress and activation of apoptotic processes. May bind plasma membrane lipids affecting their stability and leading to cytotoxicity. May affect metal ion homeostasis by chelating synaptic copper, zinc or iron ions. Mostly found in the extracellular space with a small proportion occurring as membrane-bound species. Dimers (CPX-1109) and oligomers of soluble amyloid-beta peptides are the main pathogenic species linked to Alzheimer's disease. Cellular prion protein (PrPC/PRNP, P13852) binds amyloid-beta oligomers mediating their synaptic dysfunction. Insoluble fibrils and plaques form during the latter stages of the disease. Chaperones, such as alphaB-crystallins or clusterin (P05371), bind to misfolded oligomeric species and form long-lived complexes, thereby preventing both their further growth into fibrils and their dissociation into synaptotoxic dimers. Amyloid-beta peptide may act as transcription factor for its own precursor protein APP and its cleavage enzyme BACE1 (P56819) initiating a positive feedback mechanism that ultimately leads to amyloidogenesis and Alzheimer's disease.

Properties: Many forms of amyloid-beta oligomers exist in a dynamic equilibrium: from low-n amyloid-beta oligomer complexes such as dimers and trimers to high-n amyloid-beta oligomer complexes, such as pre-fibrilar and fibrilar oligomers to inactive fibrils. Pre-fibrilar oligomers form random coils and beta-turns and fibrils and oligomeric fibrils form anti-parallel beta-sheets. The oligomers are inherently thermodynamically more stable than the dimers.

Gene Ontology: metal ion binding (GO:0046872); amyloid-beta complex (GO:0106003); extracellular space (GO:0005615); plasma membrane (GO:0005886); negative regulation of dendritic spine maintenance (GO:1902951); positive regulation of long term synaptic depression (GO:1900454); negative regulation of long-term synaptic potentiation (GO:1900272)